MNXR162775: reaction in the MetaNetX namespace

Reaction: Proton motive force (MNXM1094008) + acetyl-CoA (MNXM1104266) + CO2 (MNXM13) + NADPH (MNXM738702) + NAD(+) (MNXM8) = NADH (MNXM10) + (S)-malate (MNXM1107192) + NADP(+) (MNXM5) + CoA (MNXM727276)
Not balanced or not checked.
Compounds:
- Proton motive force (MNXM1094008; biggM:pmf)
- acetyl-CoA (MNXM1104266; chebi:57288), C23H34N7O17P3S, charge -4, SMILES CC(=O)SCCNC(=O)CCNC(=O)[C@H](O)C(C)(C)COP(=O)([O-])OP(=O)([O-])OC[C@H]1O[C@@H](N2C=NC3=C2N=CN=C3N)[C@H](O)[C@@H]1OP(=O)([O-])[O-]
- CO2 (MNXM13; chebi:16526), CO2, charge 0, SMILES O=C=O
- NADPH (MNXM738702; chebi:57783), C21H26N7O17P3, charge -4, SMILES NC(=O)C1=CN([C@@H]2O[C@H](COP(=O)([O-])OP(=O)([O-])OC[C@H]3O[C@@H](N4C=NC5=C4N=CN=C5N)[C@H](OP(=O)([O-])[O-])[C@@H]3O)[C@@H](O)[C@H]2O)C=CC1
- NAD(+) (MNXM8; chebi:57540), C21H26N7O14P2, charge -1, SMILES NC(=O)C1=CC=C[N+]([C@@H]2O[C@H](COP(=O)([O-])OP(=O)([O-])OC[C@H]3O[C@@H](N4C=NC5=C4N=CN=C5N)[C@H](O)[C@@H]3O)[C@@H](O)[C@H]2O)=C1
- NADH (MNXM10; chebi:57945), C21H27N7O14P2, charge -2, SMILES NC(=O)C1=CN([C@@H]2O[C@H](COP(=O)([O-])OP(=O)([O-])OC[C@H]3O[C@@H](N4C=NC5=C4N=CN=C5N)[C@H](O)[C@@H]3O)[C@@H](O)[C@H]2O)C=CC1
- (S)-malate (MNXM1107192; chebi:15589), C4H4O5, charge -2, SMILES O=C([O-])C[C@H](O)C(=O)[O-]
- NADP(+) (MNXM5; chebi:58349), C21H25N7O17P3, charge -3, SMILES NC(=O)C1=CC=C[N+]([C@@H]2O[C@H](COP(=O)([O-])OP(=O)([O-])OC[C@H]3O[C@@H](N4C=NC5=C4N=CN=C5N)[C@H](OP(=O)([O-])[O-])[C@@H]3O)[C@@H](O)[C@H]2O)=C1
- CoA (MNXM727276; chebi:57287), C21H32N7O16P3S, charge -4, SMILES CC(C)(COP(=O)([O-])OP(=O)([O-])OC[C@H]1O[C@@H](N2C=NC3=C2N=CN=C3N)[C@H](O)[C@@H]1OP(=O)([O-])[O-])[C@@H](O)C(=O)NCCC(=O)NCCS

The same reaction in each source database:
- BiGG SR6: Coenzyme A + L-Malate + Nicotinamide adenine dinucleotide - reduced + Nicotinamide adenine dinucleotide phosphate = Acetyl-CoA + CO2 CO2 + Nicotinamide adenine dinucleotide + Nicotinamide adenine dinucleotide phosphate - reduced + Proton motive force
